MNXR161919: Phospholipid: diacylglycerol acyltransferase (16:0/20:5(5Z,8Z,11Z,14Z,17Z)/20:5(5Z,8Z,11Z,14Z,17Z))

Reaction: 1,2-Diacyl-sn-glycerol(16:0/20:5(5Z,8Z,11Z,14Z,17Z)) (MNXM1091517) + Phosphatidylcholine(18:0/20:5(5Z,8Z,11Z,14Z,17Z)) (MNXM1093759) = 1-18:0-2-lysophosphatidylcholine (MNXM1091651) + Triacylglycerol (16:0/20:5(5Z,8Z,11Z,14Z,17Z)/20:5(5Z,8Z,11Z,14Z,17Z)) (MNXM1094184)
Not balanced or not checked.

The same reaction in each source database:
- BiGG PLDAGAT_PALM_EPA_EPA_PC_4_c (Phospholipid: diacylglycerol acyltransferase (16:0/20:5(5Z,8Z,11Z,14Z,17Z)/20:5(5Z,8Z,11Z,14Z,17Z))): 1-18:0-2-lysophosphatidylcholine + Triacylglycerol (16:0/20:5(5Z,8Z,11Z,14Z,17Z)/20:5(5Z,8Z,11Z,14Z,17Z)) = 1,2-Diacyl-sn-glycerol(16:0/20:5(5Z,8Z,11Z,14Z,17Z)) + Phosphatidylcholine(18:0/20:5(5Z,8Z,11Z,14Z,17Z))
